# PDE4D (phosphodiesterase 4D)

Organism: Homo sapiens
Source: PhosphoSitePlus regulatory sites

Modified sites with a known effect (13):
- S13 phosphorylation: NFPFRRHsWICFDVD | function: molecular association, regulation | protein binding: NDEL1 (disrupted); AKAP6 (induced) | PMID 15182229; 18845247
- K48 ubiquitylation: EKSKTARkSVSPKLS | function: molecular association, regulation | protein binding: RACK1 (disrupted); ARRB1 (induced) | PMID 19372219
- K53 ubiquitylation: ARKSVSPkLSPVISP | function: molecular association, regulation | protein binding: RACK1 (disrupted); ARRB1 (induced) | PMID 19372219
- S54 phosphorylation: VHSQRREsFLYRSDS | function: enzymatic activity, induced | PMID 15131123; 16973330; 20106966; 8663227
- K78 ubiquitylation: LLSSNIPkQRRFTVA | function: molecular association, regulation | protein binding: RACK1 (disrupted); ARRB1 (induced) | PMID 19372219
- S126 phosphorylation: VHSQRREsFLYRSDS | function: enzymatic activity, altered; enzymatic activity, induced | PMID 23826796; 31209056
- K140 ubiquitylation: SDYDLSPkSMSRNSS | function: molecular association, regulation; ubiquitination | protein binding: RACK1 (disrupted); ARRB1 (induced) | note: primes ubiquitination at other sites | PMID 19372219
- S239 phosphorylation: KKLMHSSsLTNSSIP | function: enzymatic activity, induced | note: switches the effect of S579 phosphorylation from inhibition to activation | PMID 16973330
- K323 sumoylation: SIPRFGVkTEQEDVL | function: enzymatic activity, induced | PMID 20196770
- S413 phosphorylation: YQSTIPQsPSPAPDD | function: enzymatic activity, inhibited | PMID 10828059
- S490 phosphorylation: YQSTIPQsPSPAPDD | function: enzymatic activity, induced | PMID 10828059
- S579 phosphorylation: YQSTIPQsPSPAPDD | function: enzymatic activity, inhibited | PMID 10022832; 10828059; 16973330
- S651 phosphorylation: YQSTIPQsPSPAPDD | function: enzymatic activity, altered | PMID 31209056

Protein type: EC 3.1.4.53; Nucleotide Metabolism - purine; Phosphodiesterase
UniProt: Q08499-2
